Ortholog: N-acetylglucosamine-1-phosphate transferase, gamma subunit
KEGG ortholog K10087
Symbol: GNPTG, GNPTAG

Pathways:
Lysosome (map04142)

Diseases:
Mucolipidosis III (H02130)

Functional classification:
KEGG Orthology (KO) > Brite Hierarchies > Protein families: signaling and cellular processes > Lectins
Lectins > P-type lectins

Genes in model organisms:
Homo sapiens (human): GNPTG
Mus musculus (house mouse): Gnptg
Rattus norvegicus (rat): Gnptg
Danio rerio (zebrafish): gnptg

References:
Raas-Rothschild A et al. Molecular basis of variant pseudo-hurler polydystrophy (mucolipidosis IIIC) J Clin Invest 105:673-81 (2000) doi:10.1172/JCI5826
